Pathway: glycolysis
Organism: Orientia tsutsugamushi (strain Boryong) (Rickettsia tsutsugamushi)

Class: Carbohydrate degradation

Sub-pathway: D-glyceraldehyde 3-phosphate from glycerone phosphate
Step 1 of 1: Triosephosphate isomerase, gene tpiA (OTBS_0140), UniProt A5CC41, EC 5.3.1.1
  D-glyceraldehyde 3-phosphate = dihydroxyacetone phosphate [RHEA:18585]
  Location: Cytoplasm
  Function: Involved in the gluconeogenesis. Catalyzes stereospecifically the conversion of dihydroxyacetone phosphate (DHAP) to D-glyceraldehyde-3-phosphate (G3P).
  Evidence for the pathway: by sequence model

Sub-pathway: pyruvate from D-glyceraldehyde 3-phosphate
Step 2 of 5: Phosphoglycerate kinase, gene pgk (OTBS_0951), UniProt A5CDP5, EC 2.7.2.3
  (2R)-3-phosphoglycerate + ATP = (2R)-3-phospho-glyceroyl phosphate + ADP [RHEA:14801]
  Location: Cytoplasm
  Evidence for the pathway: by sequence model
